Organism: Pseudomonas aeruginosa PAO1
Location: Cytoplasmic
General function: metabolic process
Specific function: catalytic activity

Protein: probable AMP-binding enzyme (PA1617)